Pathway figure: Metabolites of the folate cycle, transsulfuration pathway, and methionine (Met)-homocysteine (Hcy) cycle
Paper: A Phospholipid-Protein Complex from Antarctic Krill Reduced Plasma Homocysteine Levels and Increased Plasma Trimethylamine-N-Oxide (TMAO) and Carnitine Levels in Male Wistar Rats. Bodil Bjørndal, et al. Mar Drugs. 2015 Sep;13(9):5706-5721. PMC4584349, F1
Automatic matches of the figure's words to Homo sapiens gene names (unchecked): HLA-DRB1, BHMT, MTHFR, CBS, PC, CTH

Caption: Metabolites of the folate cycle, transsulfuration pathway, and methionine (Met)-homocysteine (Hcy) cycle. Enzymes are shown in grey boxes, and their vitamin co-factors in green circles. Abbreviations: PC, phosphatidylcholine; MetSO, methionine sulfoxide, TMA, trimethylamine; TMAO, trimethylamine-N-oxide; FMO, flavin-containing monooxygenase; BHMT, betaine homocysteine methyltransferase; DMG, dimethylglycine; CTH, cystathionine gamma lyase; CBS, cystathionine beta-synthase; MS, methionine synthase/5-methyltetrahydrofolate-homocysteine methyltransferase (MTR); THF, tetrahydrofolate; 5-mTHF, 5-methyltetrahydrofolate; 5,10-mTHF, 5,10-methylenetetrahydrofolate; MTHFR, methylenetetrahydrofolate reductase (NAD(P)H); MSR, methionine synthase reductase.
